Pathway figure: Exercise training maintains cardiovascular health: signaling pathways involved and potential therapeutics
Paper: Exercise training maintains cardiovascular health: signaling pathways involved and potential therapeutics. Huihua Chen, et al. Signal Transduct Target Ther. 2022;7:306. PMC9437103, F3
Possible Homo sapiens genes, matched automatically to the figure's text: SRF, GATA4, CITED4, MTOR, ULK1, ULK2
Possible Mus musculus genes, matched automatically to the figure's text: Srf, Gata4, Cited4, Mtor, Ulk1, Ulk2

Caption: The C/EBPβ/CITED4 pathway in exercise-induced physiological cardiac hypertrophy and exercise-induced cardioprotection. Exercise leads to downregulation of the transcription factor C/EBPβ which is associated with increased AKT activity in the heart. The C/EBPβ interacts with SRF binding to the promoters of cardiac genes (e.g., GATA4 and α-MHC) and CITED4, leading to a negative transcriptional regulation of these genes. Increased CITED4 can act as a regulator of mTOR signaling with increased phosphorylation of p70S6K, ULK1/2, and 4E-BP, which mediates the beneficial effects of CITED4 in promoting physiological cardiac hypertrophy and preventing cardiac I/R injury. Increasing CITED4 is also able to prevent pathological hypertrophy through activating the mTOR pathway and upregulating anti-fibrotic miR-30d. C/EBPβ CCAAT/enhancer binding protein β, SRF serum response factor, CITED4 CBP/p300-interacting transactivator with ED-rich carboxyterminal domain 4, α-MHC α-myosin heavy chain, mTOR mammalian target of rapamycin, AKT protein kinase B, miR microRNA, LV left ventricle, CM cardiomyocyte, I/R ischemia-reperfusion
